Relations of Homo sapiens SNORD84 in Comparative Toxicogenomics Database, through Pathway Commons

SNORD84 is affected by cisplatin [PMID 27392435]; sodium fluoride [PMID 26339601]; versicolorin A [PMID 32106047].